Acot8, acyl-CoA thioesterase 8 (Mus musculus)
=============================================

Lipid-related gene in the LIPID MAPS Proteome Database (LMP000269). Gene ID 170789. UniProt P58137.

Synonyms: PTE-2; Pte1
Alternate names: acyl-coenzyme A thioesterase 8; PTE-1; choloyl-coenzyme A thioesterase; peroxisomal acyl-CoA thioesterase 1; peroxisomal acyl-CoA thioesterase 2; peroxisomal long-chain acyl-CoA thioesterase 1; peroxisomal acyl-coenzyme A thioester hydrolase 1
Map Location: 2 H3 2
EC Number: 3.1.2.27
Biophysicochemical Properties: Kinetic parameters: KM=29.4 uM for acetyl-CoA; KM=8.0 uM for propionyl-CoA; KM=22.6 uM for butyryl-CoA; KM=23.4 uM for hexanoyl-CoA; KM=6.9 uM for octanoyl-CoA; KM=2.9 uM for decanoyl-CoA; KM=2.5 uM for myristoyl-CoA; KM=1.7 uM for palmitoyl-CoA; KM=1.4 uM for palmitoleoyl-CoA; KM=1.6 uM for oleoyl-CoA; KM=4.2 uM for arachidoyl-CoA; KM=6.7 uM for arachidonoyl-CoA; KM=6.3 uM for trihydroxycoprostanoyl-CoA; KM=14.6 uM for choloyl-CoA; KM=8.8 uM for chenodeoxycholoyl-CoA; Note=In summary, KM for medium- to long-chain acyl CoAs is in the order 1.4-6.7 uM, and with short-chain acyl CoAs range from 8 to 30 uM. KM for bile acid-CoA esters is in the range 6-15 uM.;
Catalytic Activity: Choloyl-CoA + H(2)O = cholate + CoA.
Enzyme Regulation: Inhibited by CoASH (IC(50)= 10-15uM). Also inhibited by cysteine-reactive agents.
Function: Acyl-CoA thioesterases are a group of enzymes that catalyze the hydrolysis of acyl-CoAs to the free fatty acid and coenzyme A (CoASH), providing the potential to regulate intracellular levels of acyl-CoAs, free fatty acids and CoASH. Major thioesterase in peroxisomes. Competes with BAAT (Bile acid CoA: amino acid N-acyltransferase) for bile acid-CoA substrate (such as chenodeoxycholoyl-CoA). Shows a preference for medium- length fatty acyl-CoAs. May be involved in the metabolic regulation of peroxisome proliferation.
Induction: Induced in the liver, by peroxisome proliferator or fasting via the peroxisome proliferator-activated receptors (PPARs). Diurnal regulation of its expression.
Similarity: Belongs to the C/M/P thioester hydrolase family. {ECO:0000305}.
Subcellular Location: Peroxisome.
Tissue Specificity: Ubiquitous.
KEGG pathways: Peroxisome; Primary bile acid biosynthesis
Reactome pathways: alpha-linolenic acid (ALA) metabolism; Synthesis of bile acids and bile salts via 7alpha-hydroxycholesterol
GO function: acyl-CoA hydrolase activity (IDA); carboxylic ester hydrolase activity (IEA); choloyl-CoA hydrolase activity (IEA); medium-chain acyl-CoA hydrolase activity (IEA); palmitoyl-CoA hydrolase activity (IEA)
GO process: acyl-CoA metabolic process (IDA); dicarboxylic acid catabolic process (IEA); peroxisome fission (IEA)
GO component: mitochondrion (IDA); peroxisomal matrix (IEA); peroxisome (IDA)
Domains: Acyl-CoA thioesterase; HotDog domain